Molecular regulation of hepcidin by iron and inflammation
The iron cycle in chronic kidney disease (CKD): from genetics and experimental models to CKD patients. Kimberly Zumbrennen-Bullough, et al. Nephrol Dial Transplant. 2014 Feb;29(2):263-273. PMC3910345, F3

Molecular regulation of hepcidin by iron and inflammation. Increased systemic iron stimulates the production of the ligand bone morphogenetic protein 6 (BMP6), which binds to the BMP Type I (ALK2/ALK3) and II (ACTRIIA) receptors, and the co-receptor HJV to stimulate phosphorylation of the SMAD1/5/8 intracellular signaling molecules. Phosphorylated SMAD 1/5/8 binds to SMAD4 and translocates to the nuclease to activate hepcidin transcription. The mechanism by which the hemochromatosis protein HFE and/or TFR2 regulate hepcidin expression is unknown but appears to involve an interaction with the BMP-SMAD signaling pathway. It has been proposed that an interaction between HFE and TFR1 is reduced under high iron conditions due to competitive binding of holotransferrin to TFR1. Displaced HFE could then associate with TFR2 and possibly the HJV-BMP receptor complex to regulate hepcidin. Inflammation also stimulates hepcidin production, in part via a canonical janus kinase (JAK)/signal transducer and activator of transcription (STAT) pathway in which inflammation increases interleukin 6 (IL6) binding to the IL6-receptor (IL6R) and thereby stimulating phosphorylation of JAKs and STAT3. Phosphorylated-STAT3 homodimers translocate to the nuclease and bind to the hepcidin promoter to stimulate hepcidin expression. Other mediators of inflammation and infection can also regulate hepcidin expression in this context (not shown). A mechanism of crosstalk between inflammatory signals and BMP signaling has been proposed in which inflammation induces activin B, which binds to BMP receptors to stimulate SMAD1/5/8 phosphorylation. SMADs and STAT3 may also interact at the level of the hepcidin promoter.

Possible Homo sapiens genes, matched automatically to the figure's text: IL6, BMP6, TFR2, HFE, HJV, IL6R, SMAD1, SMAD5, STAT3, SMAD4
